Curated chemical-gene interactions, Comparative Toxicogenomics Database
Organism: Macaca fuscata

Effects on cell and tissue processes:
- the compound metabolite inhibits the reaction [Dinoprost results in increased positive regulation of vasoconstriction], in Arteries (PMID 12675279)

Compound: Arachidonic Acid (MeSH D016718)
